ribosomal protection tetracycline resistance protein
KEGG ortholog K18220
Symbol: tetM, tetO

## Functional classification
* KEGG Orthology (KO) > Brite Hierarchies > Protein families: signaling and cellular processes > Antimicrobial resistance genes
* Antimicrobial resistance genes > Gene variants > Tetracycline resistance genes > Others
* Antimicrobial resistance: KEGG signatures [br01600.html] > Signature KOs for antimicrobial resistance

## Cross-references
* COG: COG0480

## References
* Thaker M et al. The tetracycline resistome. Cell Mol Life Sci 67:419-31 (2010) doi:10.1007/s00018-009-0172-6
* Roberts MC. Update on acquired tetracycline resistance genes. FEMS Microbiol Lett 245:195-203 (2005) doi:10.1016/j.femsle.2005.02.034
